Category: secretoglobin
Organism: Homo sapiens
Source: HGNC, functional category of intercellular communication
Parent category: ligand regulator

Members (11):
SCGB1A1, SCGB1C1, SCGB1C2, SCGB1D1, SCGB1D2, SCGB1D4, SCGB2A1, SCGB2A2, SCGB2B2, SCGB3A1, SCGB3A2